Transcriptional repressor FrmR (frmR, b0357, UniProt P0AAP3)

Organism: Escherichia coli K-12 MG1655
General function: transcription, DNA-templated
Specific function: Repressor of the frmRAB operon.

Gene Ontology
Function: cytoplasm; DNA binding; negative regulation of transcription, DNA-templated; transcription, DNA-templated